Ortholog: small nucleolar RNA SNORD19
KEGG ortholog K14934
Symbol: SNORD19

Functional classification:
- KEGG Orthology (KO) > Brite Hierarchies > Protein families: genetic information processing > Ribosome biogenesis
- KEGG Orthology (KO) > Brite Hierarchies > RNA family > Non-coding RNAs
- Ribosome biogenesis > Related small nucleolar RNAs > Box C/D snoRNAs > SnoRNAs act as guides for 2'-O-ribose methylation
- Non-coding RNAs > Small non-coding RNA > Small nucleolar RNA

Genes in model organisms:
- Homo sapiens (human): SNORD19B, SNORD19C, SNORD19
- Mus musculus (house mouse): Snord19, Gm24916
- Rattus norvegicus (rat): Snord19, Snord19b

References:
- Huttenhofer A et al. RNomics: an experimental approach that identifies 201 candidates for novel, small, non-messenger RNAs in mouse. EMBO J 20:2943-53 (2001) PMID:11387227
